General stress proteins (controlled by SigB)

Organism: Bacillus subtilis 168
Source: SubtiWiki functional category

Parent categories: Lifestyles > Coping with stress

Genes and their functions:
- aag (BSU_38620): DNA repair, survival of stress conditions
   product: hypoxanthine-DNA glycosylase
   reaction: binds to 8-oxoG, abasic, and RNA base DNA lesions [PMID 37250769]; removes hypoxanthine, 3-alkylated purines, and 1,N6-ethenoadenine from DNA; hypoxanthine and 1,N6-ethenoadenine are the preferred substrates [PMID 14729667]; protects sporulating cells from cytotoxic and genotoxic effects of MMS [PMID 27698084]
   localization: forespore [PMID 27698084]
- aldY (BSU_38830): stress resistance
   product: aldehyde dehydrogenase (NAD)
   reaction: aldehyde + H2O + NAD+ => carboxylate + 2 H+ + NADH (according to UniProt)
- bmr (BSU_24010): multidrug resistance
   product: multidrug-efflux transporter
- bmrR (BSU_24020): regulation of multidrug resistance
   product: transcriptional activator (MerR family)
- bmrU (BSU_24000): multidrug resistance
   product: multidrug resistance protein
- bofC (BSU_27750): control of processing of pro-sigK by spoIVFB
   product: forespore regulator of the sigma-K checkpoint
- brxC (BSU_29760): removal of bacillithiol from oxidized cytosolic proteins
   product: monothiol bacilliredoxin
   reaction: removal of bacilliredoxin from oxidized cytosolic proteins, including the glyceraldehyde 3-phosphate dehydrogenases gapA and gapB [PMID 33722570]
   modification: phosphorylation on (Thr-93 OR Ser-94 OR Ser-96 OR Thr-99) [PMID 17218307]
- chaA (BSU_07920): calcium export
   product: calcium export via proton antiporter
   localization: cell membrane [PMID 30602489, 23798403]
- clpC (BSU_00860): protein degradation, positive regulator of autolysin (lytC and lytD) synthesis
   product: AAA unfoldase, ATPase subunit of the clpC-clpP protease
   reaction: ATPase/chaperone
   modification: phosphorylated on Arg-5 and Arg-254 [PMID 22517742]; phosphorylated on Arg-70 [PMID 31221751]
   localization: cytoplasmic polar clusters, excluded from the nucleoid, induced clustering upon heatshock, colocalization with clpP [PMID 18786145]; forms foci coincident with nucleoid edges, usually near cell poles [PMID 18689473]
- clpP (BSU_34540): protein degradation
   product: ATP-dependent Clp protease proteolytic subunit
   EC: 3.4.21.92
   reaction: Hydrolysis of proteins to small peptides in the presence of ATP and magnesium. Alpha-casein is the usual test substrate. In the absence of ATP, only oligopeptides shorter than five residues are hydrolyzed (such as succinyl-Leu-Tyr-|-NHMec, and Leu-Tyr-Leu-|-Tyr-Trp, in which cleavage of the -Tyr-|-Leu- and -Tyr-|-Trp bonds also occurs) (according to UniProt); antibiotic-activated clpP unfolds ftsZ for N-terminal degradation [PMID 32605984]
   effectors: the novel antibiotic ADEP (acyldepsipeptides) dysregulates clpP activity and allows ftsZ degradation in the absence of an ATPase subunit (clpC, clpE, or clpX) [PMID 21969594]
   modification: phosphorylated on Arg-13 [PMID 22517742]
   localization: cytoplasmic polar clusters, excluded from the nucleoid, induced clustering upon heat shock, colocalization with clpX, clpC and clpE [PMID 18786145, 18689473]
- corA (BSU_24740): unknown
   reaction: there is no indication for an implication of corA in Mg2 uptake (based on mutant phenotypes, failure to complement mutants defective in Mg2 uptake) [PMID 24415722]
   localization: inner spore membrane [PMID 26731423]
- csbA (BSU_35180): protection against paraquat stress
   localization: cell membrane (according to UniProt)
- csbB (BSU_08600): lipoteichoic acid glycosylation , survival of stress conditions
   product: lipoteichoic acid glycosyltransferase
   localization: cell membrane (according to Swiss-Prot)
- csbC (BSU_39810): protection against paraquat stress
   product: putative sugar-H+ symporter
   localization: homogeneously distributed in the cell membrane [PMID 23180473]
- csbD (BSU_36670): survival of salt stress and at low temperatures
- csbX (BSU_27760): unknown
   product: putative 2-oxoglutarate permease
   localization: forespore intermembrane space (according to Swiss-Prot)
- ctc (BSU_00520): translation (under stress conditions)
   product: ribosomal protein BL25
   localization: in the ribosome (large subunit) [PMID 12432960]
- ctsR (BSU_00830): regulation of protein degradation
   product: transcription repressor
   effectors: CtsR is inactivated by heat, heat sensing requires Gly-64 [PMID 20852588]; non-phosphorylated mcsB targets CtsR for degradation [PMID 20852588]; regulated proteolysis by clpP/clpC [PMID 11179229, 16163393, 17380125]
   modification: phosphorylated on Arg-55 (phosphorylation serves as tag for degradation by clpC-clpP) [PMID 27749819]; phosphorylation of a tyrosine residue by mcsB [PMID 14984053]; recently, it was reported that CtsR is phosphorylated by mcsB on Arg-62 rather than on a tyrosine residue [PMID 19498169]; in addition, Arg-15 was reported to be a phosphorylation site [PMID 22517742]
- cypC (BSU_02100): biosynthesis of beta-hydroxy fatty acid for lipopeptides
   product: fatty acid beta-hydroxylating cytochrome P450, protection against paraquat stress
   reaction: hydroxylation of a long-chain fatty acid (e.g. myristic acid) at the alpha- and beta-positions using hydrogen peroxide as an oxidant [PMID 12519760]; 1,2-saturated fatty acid + H2O2 => 2-hydroxy fatty acid + H2O (according to UniProt); 2,3-saturated fatty acid + H2O2 => 3-hydroxy fatty acid + H2O (according to UniProt)
   cofactors: heme [PMID 40892117]
- disA (BSU_00880): control of sporulation initiation, synthesis of c-di-AMP
   product: DNA integrity scanning protein, has diadenylate cyclase activity
   EC: 2.7.7.85
   reaction: synthesis of c-di-AMP from two molecules of ATP [PMID 23192352, 21566650]; 2 ATP => c-di-AMP + 2 diphosphate [PMID 23192352, 21566650]; binds to abasic DNA lesions [PMID 37250769]; binds recA to inhibit its activity [PMID 30916351]; limits recG activities at stalled or reversed replication forks [PMID 34073022]; limits ruvA-ruvB-mediated fork remodeling and recU-mediated HJ cleavage to provide time for damage removal and replication restart in order to preserve genome integrity [PMID 34768753]
   cofactors: Mn2+ [PMID 26014055]
   effectors: radA is an inhibitor of disA activity [PMID 23760274]; the presence of potassium results in enhanced activity [PMID 28420751]
   localization: see a video showing the movement of DisA in the cell (in real time) [PMID 16713562]; forms discrete globular foci in germinating spres that colocalize with the nucleoid [PMID 24244006]; forms rapidly moving focus that pauses at recA-mediated recombination intermediates upon induction of DNA damage during spore development [PMID 30916351]
- dps (BSU_30650): iron storage, survival of of stress conditions
   product: mini-ferritin
- facZ (BSU_29780): control of division site placement
   product: coordinator of Z-rings
   localization: membrane (according to UniProt)
- forC1 (BSU_12160): unknown
   product: formate:menadione oxidoreductase
   cofactors: 4 4Fe-4S cluster [PMID 34748728, 29292548]; 1 2Fe-2S cluster [PMID 34748728]; molybdenum-bis(molybdopterin guanine dinucleotide) (Mo-bis-MGD) [PMID 34748728]; menachinone-7 [PMID 34748728]
- forE1 (BSU_12170): survival of stress conditions
   product: essential subunit of formate:menadione oxidoreductase forC1-forE1
   reaction: acts as a membrane-associate scaffold for forC1, links formate oxidation to the aerobic respiratory chain [PMID 40855134]
   localization: associated to the membrane [PMID 40855134]
- gabD (BSU_03910): utilization of gamma-amino butyric acid
   product: succinate-semialdehyde dehydrogenase (NADP)
   reaction: H2O + NADP+ + succinate semialdehyde => 2 H+ + NADPH + succinate (according to UniProt)
- gsiB (BSU_04400): response to water deficits
   product: general stress protein
- gspA (BSU_38430): unknown
   product: general stress protein
- gtaB (BSU_35670): biosynthesis of teichoic acid
   product: UTP-glucose-1-phosphate uridylyltransferase
   EC: 2.7.7.9
   reaction: produces UDP-glucose from UTP and glucose-1-phosphate [PMID 33556370]
   modification: phosphorylated on Arg-76 [PMID 22517742]; phosphorylated on ser/ thr/ tyr [PMID 16493705]
- guaD (BSU_13170): deamination of guanine to xanthine, purine salvage and interconversion
   product: guanine deaminase
   EC: 3.5.4.3
   reaction: guanine + H+ + H2O => NH4+ + xanthine (according to UniProt)
- hpf (BSU_35310): protection of essential ribosomal proteins (S2 and S3)
   product: ribosome hibernation promoting factor
   reaction: Hpf binds the 30S subunits of hibernating ribosomes, dimerization of Hpf results in 100S ribosome dimer formation [PMID 28468753, 26743942]
   modification: phosphorylated on Arg-6 [PMID 22517742]
   localization: cytoplasm (according to UniProt)
- iolW (BSU_33530): utilization of scyllo-inosose
   product: scyllo-inositol dehydrogenase
   reaction: NADPH-dependent conversion of scyllo-inosose to scyllo-inositol [PMID 20133360]; NADP+ + scyllo-inositol => H+ + NADPH + scyllo-inosose (according to UniProt)
   cofactors: NADP+ [PMID 20133360]
- ispD (BSU_00900): MEP pathway of isoprenoid biosynthesis
   product: 2-C-methyl-D-erythritol 4-phosphate cytidylyltransferase
   EC: 2.7.7.60
   reaction: 2-C-methyl-D-erythritol 4-phosphate + CTP + H+ => 4-CDP-2-C-methyl-D-erythritol + diphosphate (according to UniProt)
   essential: yes
- ispF (BSU_00910): MEP pathway of isoprenoid biosynthesis
   product: 2-C-methyl-D-erythrol-2,4-cyclodiphosphate synthase
   EC: 4.6.1.12
   reaction: 4-CDP-2-C-methyl-D-erythritol 2-phosphate => 2-C-methyl-D-erythritol 2,4-cyclic diphosphate + CMP (according to UniProt)
   essential: yes
- katE (BSU_39050): detoxification (degradation) of hydrogen peroxide
   product: catalase 2
   reaction: 2 H2O2 => O2 + 2 H2O (according to UniProt)
- katX (BSU_38630): detoxification (degradation) of hydrogen peroxide
   product: catalase (major catalase in spores)
   reaction: 2 H2O2 => 2 H2O + O2 (according to UniProt)
   localization: cytoplasm (according to Swiss-Prot)
- mcsA (BSU_00840): control of ctsR activity
   product: activator of mcsB kinase activity
   reaction: binding to and activation of mcsB arginine kinase activity [PMID 38625935, 39232187]
   modification: phosphorylated on Arg-169 [PMID 22517742]
- mcsB (BSU_00850): control of ctsR activity
   product: protein arginine kinase
   reaction: phosphorylates and thereby targets non-functional ctsR for degradation by clpP/clpC [PMID 20852588]; phosphorylates and thereby targets mgsR for degradation by clpP/clpX [PMID 32477307]; forms a gated kinase chamber to mark aberrant bacterial proteins for degradation by clpC-clpP [PMID 34328418]; ATP + L-arginyl-[protein] => ADP + H+ + Nω-phospho-L-arginyl-[protein] (according to UniProt)
   modification: autophosphorylation on specific arginine residues [PMID 20852588, 21622759], dephosphorylation by ywlE [PMID 20852588, 21622759]; autophosphorylation stimulates mcsB activity as adaptor protein for clpC [PMID 21622759]
   localization: cytoplasm (according to UniProt)
- meeF (BSU_02920): resistance to Mn2+ intoxication, co-translocational metalation of Mn2+-dependent membrane and extracellular enzymes
   product: manganese resistance protein
   reaction: co-translocational metalation of Mn2+-dependent membrane and extracellular enzymes [PMID 37794032]
   localization: cell membrane [PMID 18763711]
- mgsR (BSU_24770): controls a subset of general stress genes
   product: transcriptional regulator
   reaction: exerts a positive or negative effect on the expression of 53 or 18 stress genes, respectively [PMID 18643936]
   modification: mgsR is subject to post-translational redox-sensitive activation by intramolecular disulfide bond formation in response to ethanol stress [PMID 22812682]; phosphorylation on R17, R95 by mcsB, this tags the protein for degradation by clpX-clpP [PMID 32477307, 30962353]
- mhqO (BSU_05490): resistence to methyl-hydroxyquinone
   product: hydroquinone-specific dioxygenase
   localization: cytoplasm (according to Swiss-Prot)
- mhqP (BSU_05500): may be involved in protection against methyl-hydroquinone
- nadE (BSU_03130): NAD biosynthesis
   product: NH3-dependent NAD+ synthetase
   EC: 6.3.1.5
   reaction: ATP + deamido-NAD+ + NH4+ => AMP + diphosphate + H+ + NAD+ (according to UniProt)
   essential: yes
- nhaX (BSU_09690): unknown
- ohrB (BSU_13160): organic peroxide resistance
   modification: Cys55-Cys119 form catalytic disulfide bond [PMID 18084074]
- opuE (BSU_06660): compatible solute transport
   product: proline transporter
   localization: cell membrane (according to UniProt)
- phoP (BSU_29110): regulation of phosphate metabolism (phoA, phoB, phoD, resABCDE, tagA-tagB, tagDEF, tuaA-H)
   product: two-component response regulator (OmpR family)
   effectors: phosphorylation stimulates DNA-binding activity
   modification: phosphorylation by phoR under conditions of phosphate limitation (stimulates DNA-binding activity)
   localization: cytoplasm (according to UniProt)
- phoR (BSU_29100): regulation of phosphate metabolism
   product: two-component sensor kinase
   reaction: autophosphorylation, phosphorylation of phoP; ATP + protein L-histidine => ADP + protein N-phospho-L-histidine (according to UniProt)
   effectors: activity is inhibited by binding of an intermediate of wall teichoic acid biosynthesis (lipid V composed of poly(glycerol phosphate) to the intracellular PAS domain of phoR [PMID 25315493]; the kinase activity is activated by an intermediate in the WTA biosynthetic pathway (product of tagA or tagB) [PMID 29644746]
   modification: autophosphorylation on a His residue in response to the the availability of an intermediate of wall teichoic acid bioynthesis, autophosphorylation is prevented by binding of this intermediate to the intracellular PAS domain of phoR [PMID 25315493]
   localization: cell membrane (according to UniProt)
- plsC (BSU_09540): biosynthesis of phospholipids
   product: acyl-ACP:1-acylglycerolphosphate acyltransferase
   EC: 2.3.1.51
   reaction: Acyl-acpA + 1-acyl-sn-glycerol 3-phosphate => acpA + 1,2-diacyl-sn-glycerol 3-phosphate (according to UniProt)
   localization: cell membrane at the septum [PMID 15743965]
   essential: yes
- pth (BSU_00530): ribosome-associated quality control
   product: peptidyl-tRNA hydrolase
   EC: 3.1.1.29
   reaction: H2O + N-acyl-L-α-aminoacyl-tRNA => N-acyl-L-amino acid + H+ + tRNA (according to UniProt)
   localization: cytoplasm (according to UniProt)
   essential: yes
- radA (BSU_00870): homologous recombination, control of c-di-AMP formation, co-ordination of responses to replicative stress and genetic recombination
   product: branch migration transferase, 6-O-methylguanine-DNA methyltransferase
   reaction: reduces the activity of disA [PMID 23760274]; binds ssDNA and Holliday junctions (preferentially over dsDNA) [PMID 30877841]; promotes recA-mediated DNA strand exchange [PMID 30877841]; ATPase and 5' => 3' DNA helicase activity [PMID 30877841]; unwinds forked DNA in the 5′→3′ direction [PMID 31350886]
   localization: cytoplasm (according to UniProt)
- rpmEB (BSU_30700): survival of salt stress
   product: accessory ribosomal protein
   modification: phosphorylated on Arg-70 [PMID 22517742]
- rsbRD (BSU_24760): control of sigB activity
   product: rsbR paralog
   modification: phosphorylation on Thr-181 by rsbT [PMID 21362065]
- rsbV (BSU_04710): control of SigB activity
   product: anti-anti-sigB
   modification: phosphorylation on Ser-52 AND Ser-56 by rsbW [PMID 17218307], [PMID 17726680]
- rsbW (BSU_04720): control of SigB activity
   product: anti-sigma factor, protein serine kinase
   reaction: phosphorylation of rsbV; negative regulator (by binding) of sigB; ATP + L-seryl-[protein] => ADP + H+ + O-phospho-L-seryl-[protein] (according to UniProt); ATP + L-threonyl-[protein] => ADP + H+ + O-phospho-L-threonyl-[protein] (according to UniProt)
- rsbX (BSU_04740): control of SigB activity
   product: protein serine phosphatase, feedback PP2C
   EC: 3.1.3.3
   reaction: dephosphorylation of rsbR-P [PMID 15466036] and rsbS-S59-P [PMID 8824586, 21362065]; H2O + O-phospho-L-(or D)serine => L-(or D)serine + phosphate (according to UniProt)
- sigB (BSU_04730): general stress response, biocontrol of fungal growth
   product: RNA polymerase sigma factor sigB
   effectors: sigB is activated during bacterial-fungal interaction (via rsbP) [PMID 30824454]
- sodA (BSU_25020): detoxification of oxygen radicals
   product: superoxide dismutase
   EC: 1.15.1.1
   reaction: 2 H+ + 2 superoxide => H2O2 + O2 (according to UniProt)
   cofactors: Mn(2+)
   modification: phosphorylation on Thr-34 AND Thr-70 [PMID 17218307]
   localization: cytoplasm [PMID 22174384]
- spx (BSU_11500): negative and positive regulator of many genes
   product: transcriptional regulator Spx
   reaction: transcriptional regulator of many genes in response to thiol specific oxidative stress (transcription activator of trxA and trxB); in addition, Spx inhibits transcription by binding to the C-terminal domain of the alpha subunit of RNAP (rpoA), disrupting complex formation between RNAP and certain transcriptional activator proteins like resD and comA; in response to thiol specific oxidative stress, Spx can also activate transcription, making it a general regulator that exerts both positive and negative control over transcription initiation; involved in competence regulation [PMID 11703662]; inhibits expression of translation-related genes during heat stress [PMID 30480837]
   modification: Cysteine oxidation of CXXC motif; phosphorylation on R14, R91, R100, R112 by McsB, dephosphosphorylation by YwlE [PMID 30962353]
   localization: cytoplasm (according to UniProt)
- trxA (BSU_28500): protection of proteins against oxidative damage
   product: thioredoxin
   reaction: cleavage of CoA moieties from modified proteins [PMID 37107313]
   localization: cytoplasm [PMID 17501922]
   essential: yes
- ushA (BSU_23830): maintainance of the pool of undecaprenyl phosphate
   product: undecaprenyl-monophosphate sugar hydrolase
- yaaH (BSU_00160): survival of ethanol stress, protection of the spore
   product: N-acetylglucosaminidase
   localization: inner spore coat, localization depends on safA [PMID 19933362, 22171814]
- yaaI (BSU_00170): survival of ethanol stress
- yacL (BSU_00890): survival of salt and ethanol stresses
- ybyB (BSU_02110): survival of ethanol stress
- ycbP (BSU_02590): unknown
   localization: cell membrane (according to UniProt)
- ycdF (BSU_02830): survival of ethanol stress and low temperatures
   EC: 1.1.1.47
   reaction: Beta-D-glucose + NAD(P)+ => D-glucono-1,5-lactone + NAD(P)H (according to UniProt); Beta-D-glucose + NAD+ => D-glucono-1,5-lactone + NADH (according to UniProt)
- ycdG (BSU_02840): unknown
   EC: 3.2.1.10
   reaction: Hydrolysis of (16)-alpha-D-glucosidic linkages in some oligosaccharides produced from starch and glycogen by alpha-amylase, and in isomaltose (according to UniProt)
   localization: cytoplasm (according to Swiss-Prot)
- yceC (BSU_02890): unknown
   localization: cytoplasm (according to Swiss-Prot)
- yceD (BSU_02900): required for survival of ethanol stress
   localization: membrane associated [PMID 18763711]
- yceE (BSU_02910): required for survival of ethanol stress and at low temperatures
   modification: phosphorylated on Arg-10 [PMID 22517742]
- yceG (BSU_02930): survival of ethanol stress
- yceH (BSU_02940): unknown
- yczO (BSU_04039): unknown
- ydaC (BSU_04180): unknown
- ydaD (BSU_04190): unknown
- ydaE (BSU_04200): survival of ethanol stress and low temperatures
   product: lyxose isomerase
   reaction: D-lyxose => D-xylulose (according to UniProt)
- ydaF (BSU_04210): unknown
- ydaG (BSU_04220): survival of stress conditions
   product: putative pyridoxamine 5'-phosphate oxidase
- ydaJ (BSU_04270): unknown
   product: lipoprotein
   localization: exported with N-terminal signal peptide, attached to the cell membrane (lipoprotein), faces towards the medium [PMID 27897378]
- ydaK (BSU_04280): unknown
   product: putative c-di-GMP receptor protein, general stress protein
   cofactors: binds c-di-GPM at high concentration (K(D) for c-di-GMP: 1.1 myM) [PMID 23893111]
   localization: cell membrane, forms clusters at the cell poles and septa (with ydaM and ydaN) [PMID 27897378]
- ydaL (BSU_04290): synthesis of extracellular polysaccharide
   localization: cell membrane [PMID 27897378]
- ydaM (BSU_04300): synthesis of extracellular polysaccharide
   localization: cell membrane, forms clusters at the cell poles and septa (with ydaK and ydaN) [PMID 27897378]
- ydaN (BSU_04310): synthesis of extracellular polysaccharide
   localization: cell membrane, forms clusters at the cell poles and septa (with ydaK and ydaM) [PMID 27897378]
- ydaP (BSU_04340): utilization of pyruvate
   product: pyruvate:quinone oxidoreductases
   reaction: pyruvate + menaquinone => acetate + menaquinol + CO2 [PMID 36758662]
   cofactors: FAD [PMID 36758662]; TPP [PMID 35988322]; Mg2+ [PMID 36758662]
   localization: peripheral membrane proteins bound to the cytoplasmatic side of the membrane [PMID 36758662]
- ydaS (BSU_04370): unknown
- ydaT (BSU_04380): survival of ethanol stress and low temperatures
   reaction: binds to 8-oxoG and abasic DNA lesions [PMID 37250769]
- ydbD (BSU_04430): survival of ethanol stress
   reaction: 2 H2O2 => O2 + 2 H2O (according to UniProt)
- ydhK (BSU_05790): survival of stress conditions
- yerD (BSU_06590): protection against paraquat stress
   cofactors: FMN or FAD [PMID 21635694]
   localization: cell membrane (according to UniProt)
- yfhD (BSU_08490): survival of ethanol stress and low temperatures
- yfhE (BSU_08500): survival of stress conditions and low temperatures
- yfhF (BSU_08510): survival of ethonol stress and at low temperatures
- yfhK (BSU_08570): survival of ethonol stress and at low and high temperatures
- yfhL (BSU_08580)
   product: resistence protein (against toxic peptide sdpC)
   localization: cell membrane (according to UniProt)
- yfhM (BSU_08590): survival of ethanol stress
   product: epoxide hydrolase
- yfhO (BSU_08610): lipoteichoic acid glycosylation
   product: glycosyltransferase
   reaction: moves GlcNAc sugar moieties from a C55-P intermediate onto the lipoteichoic acid backbone on the outside of the cell [PMID 29343515]
   localization: cell membrane, with large extracellular loop [PMID 29343515]
- yfkD (BSU_07930): unknown
- yfkH (BSU_07900): survival of stress conditions
   localization: membrane (according to UniProt)
- yfkI (BSU_07890): protection against paraquat stress
- yfkJ (BSU_07880): survival of stress conditions
   product: protein tyrosine phosphatase
   EC: 3.1.3.48
   reaction: H2O + O-phospho-L-tyrosyl-[protein] => L-tyrosyl-[protein] + phosphate (according to UniProt)
- yfkM (BSU_07850): detoxification of methylglyoxal
   product: glyoxalase III-like enzyme
   reaction: methylglyoxal -→ D-lactate [PMID 24330391]
- yfkS (BSU_07770): germination, survival of of stress conditions
   product: D protein for the yfkQ-yfkR-yfkT germinant receptor
   localization: membrane (according to UniProt)
- yfkT (BSU_07760): germination
   product: part of the yfkQ-yfkR-yfkT germinant receptor
   localization: cell membrane (according to UniProt)
- yflA (BSU_07750): protection against paraquat stress
   localization: cell membrane (according to UniProt)
- yflB (BSU_07735): unknown
- yflD (BSU_07720): unknown
- yflH (BSU_07680): unknown
- yflT (BSU_07550): survival of ethanol stress
- ygxB (BSU_09390): unknown
- yhcM (BSU_09140): unknown
- yhdF (BSU_09450): unknown
- yhdN (BSU_09530): detoxification of methylglyoxal
   product: aldo/keto reductase, specific for NADP
   reaction: methylglyoxal -=> acetol [PMID 24330391]
   cofactors: NADPH [PMID 24330391]
- yhxD (BSU_10430): survival of salt and ethanol stresses
- yitT (BSU_11120): protection against paraquat stress
   localization: cell membrane (according to UniProt)
- yjbC (BSU_11490): survival of paraquat stress
- yjgB (BSU_12150): survival of ethanol stress
- yjzE (BSU_11839): unknown
- ykgA (BSU_13020): survival of salt and ethanol stresses
- ykgB (BSU_13010): pentose phosphate pathway
   product: 6-phosphogluconolactonase
   EC: 3.1.1.31
   reaction: 6-phosphogluconolactone - 6-phosphogluconate (pentose phosphate pathway) [PMID 22960854]
- ykuT (BSU_14210): resistance to osmotic downshock
   product: anion-selective mechanosensitive channel of small conductance
   localization: cell membrane [PMID 19252899]
- ykzI (BSU_14660): unknown
- ykzN (BSU_13169): unknown
- ylxP (BSU_16640): protection against paraquat stress
- ymzB (BSU_17240): survival of ethanol and salt stresses
- yoaA (BSU_18530): unknown
- yocB (BSU_19150): survival of stress conditions
   product: ribosome hibernation factor Balon
- yocK (BSU_19240): survival of ethanol stress
   product: general stress protein
- yoxB (BSU_18520): unknown
- yoxC (BSU_18510): survival of ethanol stress
- ypuD (BSU_23300): unknown
   product: putative intramembrane metalloprotease
- yqhB (BSU_24750): protection against stress conditions
   localization: cell membrane (according to UniProt)
- yqhP (BSU_24500): unknown
   localization: cell membrane (according to UniProt)
- yqhQ (BSU_24490): survival of stress conditions
   localization: cell membrane (according to UniProt)
- yraA (BSU_27020): detoxification of methylglyoxal
   product: glyoxalase III-like enzyme
   reaction: methylglyoxal - D-lactate [PMID 24330391]
- ysdB (BSU_28830): survival of heat stress
   localization: integral membrane protein [PMID 16816000]
- ysnF (BSU_28340): survival of ethanol stress
   modification: phosphorylated on ser/ thr/ tyr [PMID 16493705]
- ytaB (BSU_30930): survival of ethanol and salt stresses
   reaction: degradation of protoporphyrin IX [PMID 25635100]
- ytkL (BSU_29410): unknown
- ytxH (BSU_29770): unknown
   modification: phosphorylated on Arg-50 [PMID 22517742]; phosphorylated on Arg-151 [PMID 31221751]
- yugU (BSU_31280): survival of stress conditions
- yuzA (BSU_31380): unknown
- yvaK (BSU_33620): unknown
   EC: 3.1.1.1
   reaction: carboxylic ester + H2O => carboxylate + alcohol + H+ (according to UniProt)
- yvbG (BSU_33850): unknown
   localization: cell membrane (according to UniProt)
- yvgN (BSU_33400): unknown
   product: glyoxal reductase
   EC: 1.1.1.283
   reaction: Lactaldehyde + NADP+ => methylglyoxal + NADPH (according to UniProt)
   cofactors: NADP+ [PMID 31165224]
- yvgO (BSU_33410): survival of ethanol stress
   localization: extracellular (signal peptide) [PMID 18957862]
- yvrE (BSU_33200): survival of salt stress
   product: glucono-lactonase
   reaction: glucoco-lactonase [PMID 29379263]
- ywiE (BSU_37240): phospholipiid biosynthesis, protection against paraquat stress
   product: minor cardiolipin synthetase
   reaction: 2 1,2-diacyl-sn-glycero-3-phospho-(1'-sn-glycerol) => cardiolipin + glycerol (according to UniProt)
   localization: cell membrane (according to UniProt)
- ywjC (BSU_37210): unknown
- ywlB (BSU_36960): unknown
- ywmE (BSU_36720): survival of ethanol stress
   localization: cell membrane (according to UniProt)
- ywmF (BSU_36680): unknown
   localization: cell membrane (according to UniProt)
- ywsB (BSU_35970): survival of ethanol and salt stresses
- ywtG (BSU_35830): unknown
   product: putative glucose transporter
   localization: cell membrane (according to UniProt)
- ywzA (BSU_38180): unknown
- yxaB (BSU_40030): biofilm formation, survival of salt and ethanol stress
   product: putative exopolysaccaride synthase
- yxbG (BSU_39840): unknown
- yxiS (BSU_39040): survival of stress conditions
- yxjI (BSU_38940): unknown
- yxjJ (BSU_38930): survival of stress conditions
   localization: membrane (according to UniProt)
- yxkO (BSU_38720): survival of ethanol stress, repair of hydrated NAD(P)H
   product: ADP/ATP-dependent NAD(P)H-hydrate dehydratase
   reaction: (6S)-NADHX + ADP => AMP + H+ + NADH + phosphate (according to UniProt); (6S)-NADPHX + ADP => AMP + H+ + NADPH + phosphate (according to UniProt)
- yxnA (BSU_40000): survival of ethanol stress
- yxzF (BSU_38610): unknown
- yycD (BSU_40450): survival of ethanol stress
